(R)-pantothenate biosynthesis in Helicobacter pylori (strain ATCC 700392 / 26695) (Campylobacter pylori)

Class: Cofactor biosynthesis

Sub-pathway: (R)-pantoate from 3-methyl-2-oxobutanoate
Step 1 of 2: 3-methyl-2-oxobutanoate hydroxymethyltransferase, gene panB (HP_1058), UniProt O25698, EC 2.1.2.11
  (6R)-5,10-methylene-5,6,7,8-tetrahydrofolate + 3-methyl-2-oxobutanoate + H2O = 2-dehydropantoate + (6S)-5,6,7,8-tetrahydrofolate [RHEA:11824]
  Cofactors: Mg(2+)
  Location: Cytoplasm
  Evidence for the pathway: by sequence model

Sub-pathway: beta-alanine from L-aspartate
Step 1 of 1: Aspartate 1-decarboxylase, gene panD (HP_0034), UniProt P56065, EC 4.1.1.11
  L-aspartate + H(+) = beta-alanine + CO2 [RHEA:19497]
  Cofactors: pyruvate
  Location: Cytoplasm
  Function: Catalyzes the pyruvoyl-dependent decarboxylation of aspartate to produce beta-alanine.
  Evidence for the pathway: by sequence model

Sub-pathway: (R)-pantothenate from (R)-pantoate and beta-alanine
Step 1 of 1: Pantothenate synthetase, gene panC (HP_0006), UniProt P56061, EC 6.3.2.1
  (R)-pantoate + beta-alanine + ATP = (R)-pantothenate + AMP + diphosphate + H(+) [RHEA:10912]
  Location: Cytoplasm
  Function: Catalyzes the condensation of pantoate with beta-alanine in an ATP-dependent reaction via a pantoyl-adenylate intermediate.
  Evidence for the pathway: by sequence model
